A mathematical model

Compartments: AirDailyIntake; DietDailyIntake; Lung; GILumen ; IntestinalTissue; ExtraTissueBlood; LiverBlood; LiverTissue; KidneyBlood; KidneyTissue; RestofBodyBlood ; RestofBodyTissue; Filtrate; Urine; Feces

Species
- AAirDailyIntake [AirDailyIntake]: initial 0
- ALU [Lung]: initial 0
- ADietDailyIntake [DietDailyIntake]: initial 0
- AGILumen [GILumen]: initial 0
- AETB_Free [ExtraTissueBlood]: initial 0
- AETB_PP [ExtraTissueBlood]: initial 0
- AETB_RBC [ExtraTissueBlood]: initial 0
- ALiverB_Free [LiverBlood]: initial 0
- ALiverB_PP [LiverBlood]: initial 0
- ALiverB_RBC [LiverBlood]: initial 0
- ALiverT_Free [LiverTissue]: initial 0
- ALiverT_MT [LiverTissue]: initial 0
- AKidneyB_Free [KidneyBlood]: initial 0
- AKidneyB_PP [KidneyBlood]: initial 0
- AKidneyB_RBC [KidneyBlood]: initial 0
- AKidneyT_Free [KidneyTissue]: initial 0
- AKidneyT_MT [KidneyTissue]: initial 0
- ARBB_Free [RestofBodyBlood]: initial 0
- ARBB_PP [RestofBodyBlood]: initial 0
- ARBB_RBC [RestofBodyBlood]: initial 0
- ARBT_Free [RestofBodyTissue]: initial 0
- ARBT_MT [RestofBodyTissue]: initial 0
- AFiltrate_Free [Filtrate]: initial 0
- AFiltrate_MT [Filtrate]: initial 0
- AUrineFiltrate [Urine]: initial 0
- AUrineKidneyTissue [Urine]: initial 0
- AFecesUnabsorbed [Feces]: initial 0
- AFecesBile [Feces]: initial 0
- AFecesIT [Feces]: initial 0

Reactions
1. _J0: AAirDailyIntake [AirDailyIntake] <=> ALU [Lung]
   rate = C2 * AAirDailyIntake
2. _J1: ALU [Lung] <=> AGILumen [GILumen]
   rate = C4 * ALU
3. _J2: ALU [Lung] <=> AETB_Free [ExtraTissueBlood]
   rate = uptake2_Lung
4. _J3: ALU [Lung] <=> AETB_PP [ExtraTissueBlood]
   rate = uptake1_Lung
5. _J4: ADietDailyIntake [DietDailyIntake] <=> AGILumen [GILumen]
   rate = C5 * ADietDailyIntake
6. _J5: AAirDailyIntake [AirDailyIntake] <=> AGILumen [GILumen]
   rate = C5 * C1 * AAirDailyIntake
7. _J6: AGILumen [GILumen] <=> ALiverB_Free [LiverBlood]
   rate = uptake2_GI
8. _J7: AGILumen [GILumen] <=> ALiverB_PP [LiverBlood]
   rate = uptake1_GI
9. _J8: AETB_Free [ExtraTissueBlood] <=> ALiverB_Free [LiverBlood]
   rate = QL * CABlood_Free
10. _J9: AETB_PP [ExtraTissueBlood] <=> ALiverB_PP [LiverBlood]
   rate = QL * CABlood_PP
11. _J10: AETB_RBC [ExtraTissueBlood] <=> ALiverB_RBC [LiverBlood]
   rate = QL * CABlood_RBC
12. _J11: AETB_Free [ExtraTissueBlood] <=> AKidneyB_Free [KidneyBlood]
   rate = QK * CABlood_Free
13. _J12: AETB_PP [ExtraTissueBlood] <=> AKidneyB_PP [KidneyBlood]
   rate = QK * CABlood_PP
14. _J13: AETB_RBC [ExtraTissueBlood] <=> AKidneyB_RBC [KidneyBlood]
   rate = QK * CABlood_RBC
15. _J14: AETB_Free [ExtraTissueBlood] <=> ARBB_Free [RestofBodyBlood]
   rate = QRB * CABlood_Free
16. _J15: AETB_PP [ExtraTissueBlood] <=> ARBB_PP [RestofBodyBlood]
   rate = QRB * CABlood_PP
17. _J16: AETB_RBC [ExtraTissueBlood] <=> ARBB_RBC [RestofBodyBlood]
   rate = QRB * CABlood_RBC
18. _J17: AETB_PP [ExtraTissueBlood] <=> AETB_Free [ExtraTissueBlood]
   rate = k5 * AETB_PP
19. _J18: AETB_Free [ExtraTissueBlood] <=> AETB_PP [ExtraTissueBlood]
   rate = k6 * AETB_Free * PP
20. _J19: AETB_RBC [ExtraTissueBlood] <=> AETB_Free [ExtraTissueBlood]
   rate = C16 * AETB_RBC
21. _J20: AETB_Free [ExtraTissueBlood] <=> AETB_RBC [ExtraTissueBlood]
   rate = CX * AETB_Free * RBC
22. _J21: ALiverB_Free [LiverBlood] <=> AETB_Free [ExtraTissueBlood]
   rate = QL * CVLiverB_Free
23. _J22: ALiverB_Free [LiverBlood] <=> ALiverB_PP [LiverBlood]
   rate = k6 * ALiverB_Free * PP
24. _J23: ALiverB_Free [LiverBlood] <=> ALiverB_RBC [LiverBlood]
   rate = CX * ALiverB_Free * RBC
25. _J24: ALiverB_PP [LiverBlood] <=> AETB_PP [ExtraTissueBlood]
   rate = QL * CVLiverB_PP
26. _J25: ALiverB_PP [LiverBlood] <=> ALiverB_Free [LiverBlood]
   rate = k5 * ALiverB_PP
27. _J26: ALiverB_RBC [LiverBlood] <=> AETB_RBC [ExtraTissueBlood]
   rate = QL * CVLiverB_RBC
28. _J27: ALiverB_RBC [LiverBlood] <=> ALiverB_Free [LiverBlood]
   rate = C16 * ALiverB_RBC
29. _J28: ALiverT_Free [LiverTissue] <=> ALiverB_Free [LiverBlood]
   rate = C13 * CLiverT_Free
30. _J29: ALiverB_Free [LiverBlood] <=> ALiverT_Free [LiverTissue]
   rate = C12 * CVLiverB_Free
31. _J30: ALiverT_MT [LiverTissue] <=> ALiverT_Free [LiverTissue]
   rate = k12 * ALiverT_MT
32. _J31: ALiverT_Free [LiverTissue] <=> ALiverT_MT [LiverTissue]
   rate = k13 * ALiverT_Free * CLiverT_MT
33. _J32: ALiverT_MT [LiverTissue] <=> ALiverB_PP [LiverBlood]
   rate = C14 * CLiverT_MT
34. _J33: AKidneyB_Free [KidneyBlood] <=> AETB_Free [ExtraTissueBlood]
   rate = QK * CVKidneyB_Free
35. _J34: AKidneyB_Free [KidneyBlood] <=> AKidneyB_PP [KidneyBlood]
   rate = k6 * AKidneyB_Free * PP
36. _J35: AKidneyB_Free [KidneyBlood] <=> AKidneyB_RBC [KidneyBlood]
   rate = CX * AKidneyB_Free * RBC
37. _J36: AKidneyB_PP [KidneyBlood] <=> AETB_PP [ExtraTissueBlood]
   rate = QK * CVKidneyB_PP
38. _J37: AKidneyB_PP [KidneyBlood] <=> AKidneyB_Free [KidneyBlood]
   rate = k5 * AKidneyB_PP
39. _J38: AKidneyB_RBC [KidneyBlood] <=> AETB_RBC [ExtraTissueBlood]
   rate = QK * CVKidneyB_RBC
40. _J39: AKidneyB_RBC [KidneyBlood] <=> AKidneyB_Free [KidneyBlood]
   rate = C16 * AKidneyB_RBC
41. _J40: AKidneyT_MT [KidneyTissue] <=> AKidneyT_Free [KidneyTissue]
   rate = k20 * AKidneyT_MT
42. _J41: AKidneyT_Free [KidneyTissue] <=> AKidneyT_MT [KidneyTissue]
   rate = k21 * AKidneyT_Free * CKidneyT_MT
43. _J42: AKidneyT_Free [KidneyTissue] <=> AKidneyB_Free [KidneyBlood]
   rate = C18 * CKidneyT_MT
44. _J43: AFiltrate_MT [Filtrate] <=> AKidneyT_MT [KidneyTissue]
   rate = C17 * AFiltrate_MT
45. _J44: ARBB_Free [RestofBodyBlood] <=> AETB_Free [ExtraTissueBlood]
   rate = QRB * CVRBB_Free
46. _J45: ARBB_Free [RestofBodyBlood] <=> ARBB_PP [RestofBodyBlood]
   rate = k6 * ARBB_Free * PP
47. _J46: ARBB_Free [RestofBodyBlood] <=> ARBB_RBC [RestofBodyBlood]
   rate = CX * ARBB_Free * RBC
48. _J47: ARBB_PP [RestofBodyBlood] <=> AETB_PP [ExtraTissueBlood]
   rate = QRB * CVRBB_PP
49. _J48: ARBB_PP [RestofBodyBlood] <=> ARBB_Free [RestofBodyBlood]
   rate = k5 * ARBB_PP
50. _J49: ARBB_RBC [RestofBodyBlood] <=> AETB_RBC [ExtraTissueBlood]
   rate = QRB * CVRBB_RBC
51. _J50: ARBB_RBC [RestofBodyBlood] <=> ARBB_Free [RestofBodyBlood]
   rate = C16 * ARBB_RBC
52. _J51: ARBT_Free [RestofBodyTissue] <=> ARBB_Free [RestofBodyBlood]
   rate = C10 * CRBT_Free
53. _J52: ARBB_Free [RestofBodyBlood] <=> ARBT_Free [RestofBodyTissue]
   rate = C9 * CVRBB_Free
54. _J53: AKidneyT_Free [KidneyTissue] <=> AKidneyB_Free [KidneyBlood]
   rate = C18 * CKidneyT_MT
55. _J54: AFiltrate_MT [Filtrate] <=> AKidneyT_MT [KidneyTissue]
   rate = C17 * AFiltrate_MT
56. _J55: AKidneyB_Free [KidneyBlood] <=> AFiltrate_Free [Filtrate]
   rate = k16 * CVKidneyB_Free
57. _J56: AKidneyB_PP [KidneyBlood] <=> AFiltrate_MT [Filtrate]
   rate = k15 * CVKidneyB_PP
58. _J57: AFiltrate_Free [Filtrate] <=> AUrineFiltrate [Urine]
   rate = k18 * AFiltrate_Free
59. _J58: AFiltrate_MT [Filtrate] <=> AUrineFiltrate [Urine]
   rate = (1 - C17) * AFiltrate_MT
60. _J59: AKidneyT_Free [KidneyTissue] <=> AUrineKidneyTissue [Urine]
   rate = C19 * AKidneyT_Free
61. _J60: AKidneyT_MT [KidneyTissue] <=> AUrineKidneyTissue [Urine]
   rate = C19 * AKidneyT_MT
62. _J61: ADietDailyIntake [DietDailyIntake] <=> AFecesUnabsorbed [Feces]
   rate = (1 - C5) * ADietDailyIntake
63. _J62: AAirDailyIntake [AirDailyIntake] <=> AFecesUnabsorbed [Feces]
   rate = (1 - C5) * C1 * AAirDailyIntake
64. _J63: ALU [Lung] <=> AFecesUnabsorbed [Feces]
   rate = (1 - C5) * C4 * ALU
65. _J64: ALiverT_Free [LiverTissue] <=> AFecesBile [Feces]
   rate = C15 * ALiverT_Free
66. _J65: ARBT_Free [RestofBodyTissue] <=> AFecesIT [Feces]
   rate = C11 * ARBT_Free

Rules and equations
- VB = FVB * BWl
- VL = Iwa * (BWl / BWa)^0.85
- VLiverB = FVLB * VL
- VLiverT = (1 - FVLB) * VL
- VK = kwa * (BWl / BWa)^0.84
- VKidneyB = FVKB * VK
- VKidneyT = (1 - FVKB) * VK
- A = VB - VLiverB - VKidneyB
- B = BWl - VL - VK
- VETB = (A - FVRBB * B) / (1 - FVRBB)
- VRB = B - VETB
- VRBB = FVRBB * VRB
- VRBT = (1 - FVRBB) * VRB
- Lbm = 0.88 * BWl
- tmp = (Lbm - 8.58) / 0.0272 / 1000
- UCER = {0.5 if tmp < 0.5; otherwise tmp}
- QCB = 15 * BWl^0.74 * 24
- QL = FQL * QCB
- QK = FQK * QCB
- FQRB = 1 - FQL - FQK
- QRB = FQRB * QCB
- C14 = f9 * QL
- C13 = f10 * QL
- C12 = f11 * QL
- k15 = f15 * QK
- k16 = f16 * QK
- C17 = {C17x - C17x / 3 * (year - 30) / 50 if year > 30; otherwise C17x}
- C19 = {C19x + C21 * (year - 30) if year > 30; otherwise C19x}
- C18 = f22 * QK
- C10 = f23 * QRB
- C9 = f24 * QRB
- CABlood_Free = AETB_Free / VETB
- CABlood_PP = AETB_PP / VETB
- CABlood_RBC = AETB_RBC / VETB
- CVLiverB_Free = ALiverB_Free / VLiverB
- CVLiverB_PP = ALiverB_PP / VLiverB
- CVLiverB_RBC = ALiverB_RBC / VLiverB
- CLiverT_Free = ALiverT_Free / VLiverT
- CLiverT_MT = ALiverT_MT / VLiverT
- CVKidneyB_Free = AKidneyB_Free / VKidneyB
- CVKidneyB_PP = AKidneyB_PP / VKidneyB
- CVKidneyB_RBC = AKidneyB_RBC / VKidneyB
- CKidneyT_Free = AKidneyT_Free / VKidneyT
- CKidneyT_MT = AKidneyT_MT / VKidneyT
- CVRBB_Free = ARBB_Free / VRBB
- CVRBB_PP = ARBB_PP / VRBB
- CVRBB_RBC = ARBB_RBC / VRBB
- CRBT_Free = ARBT_Free / VRBT
- uptakeTotal_Lung = C3 * ALU
- uptake1_Lung = {C8 * uptakeTotal_Lung / (uptakeTotal_Lung + uptakeTotal_GI) if C7 * (uptakeTotal_Lung + uptakeTotal_GI) > C8; otherwise C7 * uptakeTotal_Lung}
- uptakeTotal_GI = C6 * AGILumen
- uptake2_Lung = uptakeTotal_Lung - uptake1_Lung
- uptake1_GI = {C8 * uptakeTotal_GI / (uptakeTotal_Lung + uptakeTotal_GI) if C7 * (uptakeTotal_Lung + uptakeTotal_GI) > C8; otherwise C7 * uptakeTotal_GI}
- uptake2_GI = uptakeTotal_GI - uptake1_GI

Parameters
BWa = 88; BWl = 88; year = 35; FVB = 0.067; Iwa = 1.8; FVLB = 0.11; kwa = 0.31; FVKB = 0.36; FVRBB = 0.2182; FQL = 0.25; FQK = 0.19; C1 = 0.1
C2 = 0.4; C5 = 0.05; C7 = 0.25; C3 = 0.05; C4 = 0.005; C6 = 0.05; C8 = 1; k5 = 20; k6 = 80; CX = 4; C16 = 0.012; f9 = 5e-07
f10 = 1.98e-08; f11 = 0.65; k12 = 20; k13 = 667; C15 = 0.00165; f15 = 0.023; f16 = 0.099; C17x = 0.95; k18 = 1; C21 = 7.7e-07; C19x = 9.8e-05; k20 = 20
k21 = 11.11; f22 = 4e-09; f23 = 2e-05; f24 = 1; C11 = 0.0001; PP = 1; RBC = 1; MTL = 1; MTK = 1

This is Cui2026_Cd_Human (SBML model, repository fair-pbk/pbk-cd).



Cd PBK (Cui et al, 2026):